PP-Dol(-a1)GlcNAc(4-b1)GlcNAc(4-b1)Man[(6-a1)Man(3-a1)Man](3-a1)Man(2-a1)Man(2-a1)Man (cpd30297) in ModelSEED biochemistry

Formed in:
- Dolichyl phosphate D-mannose + PP-Dol(-a1)GlcNAc(4-b1)GlcNAc(4-b1)Man[(6-a1)Man](3-a1)Man(2-a1)Man(2-a1)Man <=> H+ + Dolichyl phosphate + PP-Dol(-a1)GlcNAc(4-b1)GlcNAc(4-b1)Man[(6-a1)Man(3-a1)Man](3-a1)Man(2-a1)Man(2-a1)Man (rxn35291)
Consumed in:
- Dolichyl phosphate D-mannose + PP-Dol(-a1)GlcNAc(4-b1)GlcNAc(4-b1)Man[(6-a1)Man(3-a1)Man](3-a1)Man(2-a1)Man(2-a1)Man <=> H+ + Dolichyl phosphate + PP-Dol(-a1)GlcNAc(4-b1)GlcNAc(4-b1)Man[(6-a1)Man(3-a1)Man(2-a1)Man](3-a1)Man(2-a1)Man(2-a1)Man (rxn35295)